Operon: yjjP
Species: Escherichia coli K-12 MG1655
Database: RegulonDB 14.5
Location: 4602088-4602858, reverse strand
Promoter sequences: the transcription start is the capital letter

Genes in order:
1. yjjP (b4364): putative succinate exporter YjjP

Transcription units:
- yjjP, from promoter yjjPp, start -176 from yjjP, sequence tctattatcctgattcgtaaaggccaaacaataaattcattatgatgataatattcatgtGatagtttgtttgcggcgaga; repressed by H-NS. Strong evidence, PMID 18055596.
